Compound: 2-Oxo-3-hydroxypropane-1-sulfonate
KEGG compound C23082
Also called: 3-Hydroxy-2-oxopropane-1-sulfonic acid

## Reactions
- (2S)-2,3-Dihydroxypropane-1-sulfonate + NADP+ <=> 2-Oxo-3-hydroxypropane-1-sulfonate + NADPH + H+ (R13574, EC 1.1.1.-)
- 2-Oxo-3-hydroxypropane-1-sulfonate + NADH + H+ <=> (R)-2,3-Dihydroxypropane-1-sulfonate + NAD+ (R13575, EC 1.1.1.-)

## Pathways
- Sulfoquinovose metabolism (map00566)
- Metabolic pathways (map01100)
